Ligand: 6-Hydroxy-5,7-dimethoxyflavone
Type: natural product

Targets:
- phosphodiesterase 4A [PDE4A] (inhibitor, inhibition, selective; pIC50 5.1; human; PMID 28263828)
- phosphodiesterase 4B [PDE4B] (inhibitor, inhibition, selective; pIC50 5.1; human; PMID 28263828)
- phosphodiesterase 4C [PDE4C] (inhibitor, inhibition, selective; pIC50 5.8; human; PMID 28263828)
- phosphodiesterase 4D [PDE4D] (inhibitor, inhibition, selective; pIC50 5.4; human; PMID 28263828)